Decreased, Gonadotropins leads to prolonged, estrus cycle
Key event relationship 3649, AOP-Wiki
Upstream event: Decreased, Gonadotropins
Downstream event: prolonged, estrus cycle

Taxa (evidence): Placental Mammals (high)
Life stages: Adult, reproductively mature (moderate)
Sex: Female (high)

Part of:
- Activation, estrogen receptor alpha leads to prolonged estrus cycle via decreased kisspeptin release (AOP 609)

Description:
Gonadotropins are hormones in mammals that cue development of reproductive organs to maturity (Casarini and Simoni 2021; Howard 2021) and the different phases of the estrus cycle (Uenoyama et al. 2021). Gonadotropins are composed of two subunits: a 90-100 amino acid alpha subunit that is identical for all gonadotropins for a species, and a 105-150 amino acid beta subunit that are unique to each gonadotropin but exhibit large similarities in order to interact with alpha subunits (Cahoreau et al 2015). Follicle-stimulating hormone (FSH) and Luteinizing hormone (LH) are gonadotropins of particular interest because of roles in the hypothalamus- pituitary-gonadal (HPG) axis, and are released from the anterior pituitary gland (Howard 2021).
The estrus cycle is a coordinated series of changes that results in fertility in mammals. Changes to the uterus and vagina are coordinated through hormone signaling, including Progesterone, Estradiol, Luteinizing Hormone, and Follicle-Stimulating Hormone in order to progress through metestrus, diestrus, proestrus, and estrous phases over a period of 4-5 days in rodents (Miller and Takahashi 2014; Swift et al. 2014). In proestrus, increased estradiol levels occur, and physiological changes include ovarian follicle development and the thickening of the uterine wall in preparation for potential pregnancy. In estrus, a surge in luteinizing hormone levels occur, and ovulation of the mature egg. Metestrus is a short transition between estrus and diestrus, features an increase in progesterone levels, and development of the corpus luteum begins in preparation for pregnancy. Diestrus includes continued high levels of progesterone and further development of the corpus luteum; if pregnancy does not occur the corpus luteum regresses and resetting of the cycle occurs. Prolonged estrous occurs when the normal estrus cycle progression has been disrupted, generally through increased diestrus.
Primates (including humans) have a menstrual cycle of about 28 days rather than an estrus cycle as the lining of the uterus is shed rather than being reabsorbed.
From Swift et al. (2024)

Evidence collection:
This Key Event Relationship was part of an Environmental Protection Agency effort to develop AOPs that establish scientifically supported causal linkages between alternative endpoints measured using new approach methodologies (NAMs) and guideline apical endpoints measured in Tier 1 and Tier 2 test guidelines (U.S. EPA, 2025) employed by the Endocrine Disruptor Screening Program (EDSP). A series of key events that represent significant, measurable, milestones connecting molecular initiation to apical endpoints indicative of adversity were identified based on scientific review articles and empirical studies. Additionally, scientific evidence supporting the causal relationships between each pair of key events was assembled and evaluated. The present effort focused primarily on empirical studies with laboratory rodents and other mammals.
Cited empirical studies are focused on decreased gonatotropins and resulting prolonged estrus in laboratory mammals, in support of development of AOP 609.
Authors of KER 3649 did a further evaluation of published peer-reviewed literature to provide additional evidence in support of the key event relationship. In addition, search engines were used to target journal articles with terms ‘Gonadotropin’, ‘Luteinizing hormone’, ‘Follicle-stimulating hormone’, and ‘estrous’ or ‘estrus’.
Following initial human effort in AOP development, artificial Intelligence (AI)-assisted literature search and synthesis, using EPA-AI GPT5, was used to identify additional literature, and draft Uncertainties and Inconsistencies content of this KER page. Additionally, EPA-AI GPT5 was also used to check for additional text improvement in other sections. All content generated through this process were reviewed and verified by the KER author against literature sources, prior to inclusion.

Biological plausibility:
Decreased gonadotropins and resulting prolonged estrus have been studied in laboratory mammals by toxicants known to increase estrogen receptor activation (Feng et al. 2015; Cao et al. 2018; Wang et al. 2018; Tang et al. 2020; Yin et al. 2021). Ovariectomized animals have been used to show the role of hormones in reproductive development and the estrus cycle, with hormone replacement restoring normal function (Clarkson et al. 2008; Feng et al. 2015; Dubois et al 2015). The role of gonadotropins in cuing the various phases of the estrus cycle has been well studied in laboratory mammals (e.g. Miller and Takahashi 2014; Swift et al. 2014).

Empirical evidence:
Species | Duration | Dose | Decreased Gonadotropins? | Prolonged estrus? | Summary | Citation
Mice (Mus musculus) | 4 months | 0.1 mg/kg/bw/d PFOS. | yes | yes | Female mice exposed to PFOS had statistically significant decreased FSH and LH hormone leading to statistically significant prolonged estrus from increased duration of diestrus. | Feng et al. (2015)
Mice (Mus musculus) | 50 days | 1,10,100 mg/kg/day Triclosan. | yes | yes | Female mice exposed to 10, 100 mg/kg/day Triclosan had statistically significant decreased FSH and LH hormone leading to statistically significant prolonged estrus at 10, 100 mg/kg/day from increased duration of diestrus. | Cao et al. (2018)
Mice (Mus musculus) | 30 days | 10 mg/kg PFOS. | yes | yes | Female mice exposed to PFOS had statistically significant decreased LH hormone leading to statistically significant prolonged estrus from increased duration of diestrus. | Wang et al. (2018)
Mice (Mus musculus) | 60 days | 50 ug/kg/bw BPA | yes | yes | Female mice exposed to BPA had statistically significant decreased FSH and LH hormone leading to statistically significant prolonged estrus from increased duration of diestrus. | Tang et al. (2020)
Mice (Mus musculus) | 42 days | 5 mg/kg/d PFHxS | yes | yes | Female mice exposed to BPA had statistically significant decreased FSH and LH hormone leading to statistically prolonged estrus from increased duration of diestrus. | Yin et al. (2021)

Uncertainties and inconsistencies:
- Detetcting prolonged estrus versus normal estrus.
- Changes in gonadotropin hormone levels are normal in order to cue different phases of the estrus cycle in laboratory rodents (Miller and Takahashi (2014); Swift et al. (2024)). In order to detect prolonged estrus cycles in laboratory rodents, measurements should be taken daily at the same time of day over multiple cycle periods in order to distinguish prolonged estrus from normal estrus cycles (OECD 2007).
- Strain effects
- Some laboratory rodent strains are less responsive to administered doses. OECD (2007) recommends use of commonly used laboratory rodent strains (i.e. Sprague-Dawley and Wistar strains of rats) with demonstrated responses in reproductive organs.
- Hormone confounding effects
- Estrus cycle is influenced by a variety of hormones (i.e. progesterone), with prolonged estrus not exclusively caused by decreased gonadotropins in laboratory mice (Feng et al. 2015).

Taxonomic applicability:
Life Stage: Applies to adults, reproductively mature and juveniles.
Sex: Applies to females.
Taxonomic: Primarily studied in humans and laboratory rodents. Plausible for most mammals due to shared reproductive physiology and hormones. Primates have menstrual cycles as the lining of the uterus is shed rather than being reabsorbed.

References:
Cahoreau C, Klett D, Combarnous Y. 2015. Structure-function relationships of glycoprotein hormones and their subunits' ancestors. Frontiers in Endocrinology 6: 26.
Cao XY, Hua X, Xiong JW, Zhu WT, Zhang J, Chen L. 2018. Impact of Triclosan on Female Reproduction through Reducing Thyroid Hormones to Suppress Hypothalamic Kisspeptin Neurons in Mice. Frontiers in Molecular Neuroscience 11(6).
Casarini, L. and Simoni M. 2021. Recent advances in understanding gonadotropin signaling. Faculty Reviews 10: 41.
Clarkson J, d'Anglemont de Tassigny X, Moreno AS, Colledge WH, Herbison AE. 2008. Kisspeptin-GPR54 signaling is essential for preovulatory gonadotropin-releasing hormone neuron activation and the luteinizing hormone surge. The Journal of Neuroscience 2008 28(35): 8691-8697.
Dubois SL, Acosta-Martínez M, DeJoseph MR, Wolfe A, Radovick S, Boehm U, Urban JH, Levine JE. 2015. Positive, but not negative feedback actions of estradiol in adult female mice require estrogen receptor α in kisspeptin neurons. Endocrinology 156(3): 1111-1120.
Feng X, Wang X, Cao X, Xia Y, Zhou R, Chen L. 2015. Chronic Exposure of Female Mice to an Environmental Level of Perfluorooctane Sulfonate Suppresses Estrogen Synthesis Through Reduced Histone H3K14 Acetylation of the StAR Promoter Leading to Deficits in Follicular Development and Ovulation. Toxicological Sciences 148(2): 368-379.
Howard, S.R. 2021. Interpretation of reproductive hormones before, during and after the pubertal transition—identifying health and disordered puberty. Clinical Endocrinolology 95: 702-715.
Miller, B.H. and Takahashi, J.S. 2014. Central circadian control of female reproductive function. Frontiers in Endocrinology 4(1): 195.
Organisation for Economic Co-operation and Development. 2007. Test No. 440: Uterotrophic Bioassay in Rodents: A short-term screening test for oestrogenic properties, OECD Guidelines for the Testing of Chemicals, Section 4, OECD Publishing, Paris. https://ntp.niehs.nih.gov/sites/default/files/iccvam/suppdocs/feddocs/oecd/oecdtg440.pdf (retrieved 6 May 2026).
Swift, K.M., Gary, N.C., and Urbanczyk, P.J. 2024. On the basis of sex and sleep: the influence of the estrous cycle and sex on sleep-wake behavior. Frontiers in Neuroscience 18:1426189.
Tang C, Zhang J, Liu P, Zhou Y, Hu Q, Zhong Y, Wang X, Chen L. 2020. Chronic exposure to low dose of bisphenol A causes follicular atresia by inhibiting kisspeptin neurons in anteroventral periventricular nucleus in female mice. Neurotoxicology 79: 164-176.
Uenoyama, Y., Inoue, N., Nakamura, S., and Tsukamura, H. 2021. Kisspeptin Neurons and Estrogen–Estrogen Receptor α Signaling: Unraveling the Mystery of Steroid Feedback System Regulating Mammalian Reproduction. International Journal of Molecular Sciences 22(17): 9229.
U.S. Environmental Protection Agency. 2025. EDSP Test Guidelines and Guidance Document. https://www.epa.gov/test-guidelines-pesticides-and-toxic-substances/edsp-test-guidelines-and-guidance-document (retrieved 25 July 2025).
Wang X, Bai Y, Tang C, Cao X, Chang F, Chen L. 2018. Impact of Perfluorooctane Sulfonate on Reproductive Ability of Female Mice through Suppression of Estrogen Receptor α-Activated Kisspeptin Neurons. Toxicological Sciences 165(2): 475-486.
Yin X, Di T, Cao X, Liu Z, Xie J, Zhang S. 2021. Chronic exposure to perfluorohexane sulfonate leads to a reproduction deficit by suppressing hypothalamic kisspeptin expression in mice. Journal of Ovarian Research 14(1): 141.
Italics indicate edits from John Frisch October 2025. A full list of updates can be found in the Change Log on the View History page.